MNXR133813: unspecific monooxygenase

Reaction: formate + NADP(+) + estrone + H2O = androst-4-ene-3,17-dione + O2 + NADPH
Not balanced or not checked.
Compounds:
- formate (MNXM39; chebi:15740), CHO2, charge -1, SMILES [H]C(=O)[O-]
- NADP(+) (MNXM5; chebi:58349), C21H25N7O17P3, charge -3, SMILES NC(=O)C1=CC=C[N+]([C@@H]2O[C@H](COP(=O)([O-])OP(=O)([O-])OC[C@H]3O[C@@H](N4C=NC5=C4N=CN=C5N)[C@H](OP(=O)([O-])[O-])[C@@H]3O)[C@@H](O)[C@H]2O)=C1
- estrone (MNXM734122; chebi:17263), C18H22O2, charge 0, SMILES C[C@]12CC[C@@H]3C4=C(C=C(O)C=C4)CC[C@H]3[C@@H]1CCC2=O
- H2O (WATER; mnx:WATER), H2O, charge 0, SMILES [H]O[H]
- androst-4-ene-3,17-dione (MNXM730402; chebi:16422), C19H26O2, charge 0, SMILES C[C@]12CCC(=O)C=C1CC[C@@H]1[C@@H]2CC[C@]2(C)C(=O)CC[C@@H]12
- O2 (MNXM735438; chebi:15379), O2, charge 0, SMILES O=O
- NADPH (MNXM738702; chebi:57783), C21H26N7O17P3, charge -4, SMILES NC(=O)C1=CN([C@@H]2O[C@H](COP(=O)([O-])OP(=O)([O-])OC[C@H]3O[C@@H](N4C=NC5=C4N=CN=C5N)[C@H](OP(=O)([O-])[O-])[C@@H]3O)[C@@H](O)[C@H]2O)C=CC1
EC numbers: 1.14.14.1 (unspecific monooxygenase)

The same reaction in each source database:
- SABIO-RK 9576: H+ + NADPH + O2 + Androst-4-ene-3,17-dione = H2O + NADP+ + Formate + Estrone
